Sodium Chloride (part 8 of 12)
Homo sapiens, Comparative Toxicogenomics Database, MeSH D012965

- [Sodium Chloride co-treated with Furaldehyde] results in decreased expression of and affects the localization of PGAM1 protein (PMID 38598786)
- [Sodium Chloride co-treated with Furaldehyde] results in increased expression of and affects the localization of PGAM5 protein (PMID 38598786)
- [Sodium Chloride co-treated with Furaldehyde] results in increased expression of PGAM5 protein (PMID 38598786)
- [Sodium Chloride co-treated with Furaldehyde] results in increased expression of and affects the localization of PGD protein (PMID 38598786)
- [Sodium Chloride co-treated with pyrogallol 1,3-dimethyl ether] results in decreased expression of and affects the localization of PGD protein (PMID 38598786)
- [Sodium Chloride co-treated with Furaldehyde] results in increased expression of and affects the localization of PGK1 protein (PMID 38598786)
- [Sodium Chloride co-treated with pyrogallol 1,3-dimethyl ether] results in decreased expression of and affects the localization of PGK1 protein (PMID 38598786)
- [Sodium Chloride co-treated with Furaldehyde] results in increased expression of and affects the localization of PGLS protein (PMID 38598786)
- [Sodium Chloride co-treated with Furaldehyde] results in increased expression of PGLS protein (PMID 38598786)
- [Sodium Chloride co-treated with pyrogallol 1,3-dimethyl ether] results in decreased expression of PGLS protein (PMID 38598786)
- [Sodium Chloride co-treated with Furaldehyde] results in increased expression of and affects the localization of PGM1 protein (PMID 38598786)
- [Sodium Chloride co-treated with Furaldehyde] results in increased expression of and affects the localization of PGM2 protein (PMID 38598786)
- [Sodium Chloride co-treated with Furaldehyde] results in increased expression of PGM2 protein (PMID 38598786)
- [Sodium Chloride co-treated with pyrogallol 1,3-dimethyl ether] results in decreased expression of PGM2 protein (PMID 38598786)
- [Sodium Chloride co-treated with Furaldehyde] results in increased expression of and affects the localization of PHB1 protein (PMID 38598786)
- [Sodium Chloride co-treated with Furaldehyde] results in increased expression of and affects the localization of PHB2 protein (PMID 38598786)
- [Sodium Chloride co-treated with Furaldehyde] results in decreased expression of PHGDH protein (PMID 38598786)
- [Sodium Chloride co-treated with Furaldehyde] results in increased expression of and affects the localization of PHGDH protein (PMID 38598786)
- [Sodium Chloride co-treated with pyrogallol 1,3-dimethyl ether] results in decreased expression of and affects the localization of PHGDH protein (PMID 38598786)
- [Sodium Chloride co-treated with Furaldehyde] results in decreased expression of and affects the localization of PHLDB2 protein (PMID 38598786)
- [Sodium Chloride co-treated with pyrogallol 1,3-dimethyl ether] results in increased expression of and affects the localization of PHLDB2 protein (PMID 38598786)
- [Sodium Chloride co-treated with Furaldehyde] results in increased expression of PHPT1 protein (PMID 38598786)
- [Sodium Chloride co-treated with Furaldehyde] results in increased expression of PICALM protein (PMID 38598786)
- [Sodium Chloride co-treated with pyrogallol 1,3-dimethyl ether] results in decreased expression of PICALM protein (PMID 38598786)
- [Sodium Chloride co-treated with pyrogallol 1,3-dimethyl ether] results in increased expression of and affects the localization of PICALM protein (PMID 38598786)
- [Sodium Chloride co-treated with Furaldehyde] results in decreased expression of and affects the localization of PIEZO1 protein (PMID 38598786)
- [Sodium Chloride co-treated with pyrogallol 1,3-dimethyl ether] results in increased expression of and affects the localization of PIEZO1 protein (PMID 38598786)
- [Sodium Chloride co-treated with Furaldehyde] results in decreased expression of PITRM1 protein (PMID 38598786)
- [Sodium Chloride co-treated with Furaldehyde] results in increased expression of and affects the localization of PITRM1 protein (PMID 38598786)
- [Sodium Chloride co-treated with pyrogallol 1,3-dimethyl ether] results in increased expression of PITRM1 protein (PMID 38598786)
- [Sodium Chloride co-treated with Furaldehyde] results in increased expression of and affects the localization of PKM protein (PMID 38598786)
- [Sodium Chloride co-treated with pyrogallol 1,3-dimethyl ether] results in decreased expression of and affects the localization of PKM protein (PMID 38598786)
- [Sodium Chloride co-treated with Furaldehyde] results in decreased expression of PKP1 protein (PMID 38598786)
- [Sodium Chloride co-treated with pyrogallol 1,3-dimethyl ether] results in decreased expression of and affects the localization of PKP1 protein (PMID 38598786)
- [Sodium Chloride co-treated with pyrogallol 1,3-dimethyl ether] results in increased expression of PKP1 protein (PMID 38598786)
- [Sodium Chloride co-treated with Furaldehyde] results in decreased expression of and affects the localization of PKP2 protein (PMID 38598786)
- [Sodium Chloride co-treated with pyrogallol 1,3-dimethyl ether] results in increased expression of and affects the localization of PKP2 protein (PMID 38598786)
- [Sodium Chloride co-treated with Furaldehyde] results in decreased expression of PKP3 protein (PMID 38598786)
- [Sodium Chloride co-treated with Furaldehyde] results in decreased expression of PLAA protein (PMID 38598786)
- [Sodium Chloride co-treated with Furaldehyde] results in increased expression of and affects the localization of PLAA protein (PMID 38598786)
- [Sodium Chloride co-treated with pyrogallol 1,3-dimethyl ether] results in decreased expression of and affects the localization of PLAA protein (PMID 38598786)
- [Sodium Chloride co-treated with pyrogallol 1,3-dimethyl ether] results in increased expression of PLAA protein (PMID 38598786)
- [Sodium Chloride co-treated with Furaldehyde] results in decreased expression of PLCD1 protein (PMID 38598786)
- [Sodium Chloride co-treated with Furaldehyde] results in increased expression of and affects the localization of PLCD1 protein (PMID 38598786)
- [Sodium Chloride co-treated with pyrogallol 1,3-dimethyl ether] results in decreased expression of and affects the localization of PLCD1 protein (PMID 38598786)
- [Sodium Chloride co-treated with Furaldehyde] results in decreased expression of and affects the localization of PLD2 protein (PMID 38598786)
- [Sodium Chloride co-treated with pyrogallol 1,3-dimethyl ether] results in increased expression of and affects the localization of PLD2 protein (PMID 38598786)
- [Sodium Chloride co-treated with Furaldehyde] results in decreased expression of PLEC protein (PMID 38598786)
- [Sodium Chloride co-treated with pyrogallol 1,3-dimethyl ether] results in increased expression of PLEC protein (PMID 38598786)
- [Sodium Chloride co-treated with Furaldehyde] results in decreased expression of and affects the localization of PLIN3 protein (PMID 38598786)
- [Sodium Chloride co-treated with Furaldehyde] results in increased expression of PLIN3 protein (PMID 38598786)
- [Sodium Chloride co-treated with pyrogallol 1,3-dimethyl ether] results in decreased expression of PLIN3 protein (PMID 38598786)
- [Sodium Chloride co-treated with pyrogallol 1,3-dimethyl ether] results in increased expression of and affects the localization of PLIN3 protein (PMID 38598786)
- [Sodium Chloride co-treated with Furaldehyde] results in increased expression of and affects the localization of PLS3 protein (PMID 38598786)
- [Sodium Chloride co-treated with pyrogallol 1,3-dimethyl ether] results in decreased expression of and affects the localization of PLS3 protein (PMID 38598786)
- [Sodium Chloride co-treated with pyrogallol 1,3-dimethyl ether] results in decreased expression of PLS3 protein (PMID 38598786)
- [Sodium Chloride co-treated with Furaldehyde] results in decreased expression of and affects the localization of PLSCR1 protein (PMID 38598786)
- [Sodium Chloride co-treated with Furaldehyde] results in decreased expression of and affects the localization of PLXNB2 protein (PMID 38598786)
- [Sodium Chloride co-treated with pyrogallol 1,3-dimethyl ether] results in increased expression of and affects the localization of PLXNB2 protein (PMID 38598786)
- [Sodium Chloride co-treated with Furaldehyde] results in decreased expression of PML protein (PMID 38598786)
- [Sodium Chloride co-treated with Furaldehyde] results in increased expression of and affects the localization of PML protein (PMID 38598786)
- [Sodium Chloride co-treated with pyrogallol 1,3-dimethyl ether] results in decreased expression of and affects the localization of PML protein (PMID 38598786)
- [Sodium Chloride co-treated with pyrogallol 1,3-dimethyl ether] results in increased expression of PML protein (PMID 38598786)
- [Sodium Chloride co-treated with Furaldehyde] results in increased expression of and affects the localization of PNP protein (PMID 38598786)
- [Sodium Chloride co-treated with Furaldehyde] results in increased expression of PNP protein (PMID 38598786)
- [Sodium Chloride co-treated with pyrogallol 1,3-dimethyl ether] results in decreased expression of PNP protein (PMID 38598786)
- [Sodium Chloride co-treated with Furaldehyde] results in decreased expression of POF1B protein (PMID 38598786)
- [Sodium Chloride co-treated with Furaldehyde] results in increased expression of and affects the localization of POF1B protein (PMID 38598786)
- [Sodium Chloride co-treated with pyrogallol 1,3-dimethyl ether] results in decreased expression of and affects the localization of POF1B protein (PMID 38598786)
- [Sodium Chloride co-treated with pyrogallol 1,3-dimethyl ether] results in increased expression of POF1B protein (PMID 38598786)
- [Guanosine Triphosphate co-treated with Sodium Chloride] results in decreased activity of POMC protein modified form (PMID 2550106)
- [Guanylyl Imidodiphosphate co-treated with Sodium Chloride] results in decreased activity of POMC protein modified form (PMID 2550106)
- [Sodium Chloride co-treated with Furaldehyde] results in decreased expression of POR protein (PMID 38598786)
- [Sodium Chloride co-treated with pyrogallol 1,3-dimethyl ether] results in decreased expression of and affects the localization of PPA1 protein (PMID 38598786)
- [Sodium Chloride co-treated with pyrogallol 1,3-dimethyl ether] results in decreased expression of and affects the localization of PPA2 protein (PMID 38598786)
- [Sodium Chloride co-treated with pyrogallol 1,3-dimethyl ether] results in increased expression of PPA2 protein (PMID 38598786)
- [Sodium Chloride co-treated with Furaldehyde] results in increased expression of and affects the localization of PPIA protein (PMID 38598786)
- [Sodium Chloride co-treated with pyrogallol 1,3-dimethyl ether] results in decreased expression of and affects the localization of PPIA protein (PMID 38598786)
- [Sodium Chloride co-treated with Furaldehyde] results in increased expression of and affects the localization of PPIB protein (PMID 38598786)
- [Sodium Chloride co-treated with Furaldehyde] results in increased expression of PPIB protein (PMID 38598786)
- [Sodium Chloride co-treated with pyrogallol 1,3-dimethyl ether] results in decreased expression of and affects the localization of PPIB protein (PMID 38598786)
- [Sodium Chloride co-treated with pyrogallol 1,3-dimethyl ether] results in decreased expression of PPIB protein (PMID 38598786)
- [Sodium Chloride co-treated with Furaldehyde] results in decreased expression of PPL protein (PMID 38598786)
- [Sodium Chloride co-treated with pyrogallol 1,3-dimethyl ether] results in decreased expression of and affects the localization of PPL protein (PMID 38598786)
- [Sodium Chloride co-treated with pyrogallol 1,3-dimethyl ether] results in increased expression of PPL protein (PMID 38598786)
- [Sodium Chloride co-treated with Furaldehyde] results in decreased expression of and affects the localization of PPP1CB protein (PMID 38598786)
- [Sodium Chloride co-treated with Furaldehyde] results in decreased expression of and affects the localization of PPP1R13L protein (PMID 38598786)
- [Sodium Chloride co-treated with pyrogallol 1,3-dimethyl ether] results in decreased expression of PPP1R13L protein (PMID 38598786)
- [Sodium Chloride co-treated with pyrogallol 1,3-dimethyl ether] results in increased expression of and affects the localization of PPP1R13L protein (PMID 38598786)
- [Sodium Chloride co-treated with Furaldehyde] results in increased expression of and affects the localization of PPP2R1A protein (PMID 38598786)
- [Sodium Chloride co-treated with pyrogallol 1,3-dimethyl ether] results in decreased expression of and affects the localization of PPP2R1A protein (PMID 38598786)
- [Sodium Chloride co-treated with Furaldehyde] results in increased expression of and affects the localization of PPP2R2A protein (PMID 38598786)
- [Sodium Chloride co-treated with pyrogallol 1,3-dimethyl ether] results in decreased expression of and affects the localization of PPP2R2A protein (PMID 38598786)
- [Sodium Chloride co-treated with Furaldehyde] results in decreased expression of and affects the localization of PPP3CA protein (PMID 38598786)
- [Sodium Chloride co-treated with Furaldehyde] results in decreased expression of PPP4R1 protein (PMID 38598786)
- [Sodium Chloride co-treated with pyrogallol 1,3-dimethyl ether] results in decreased expression of and affects the localization of PPP4R1 protein (PMID 38598786)
- [Sodium Chloride co-treated with Furaldehyde] results in increased expression of and affects the localization of PRDX1 protein (PMID 38598786)
- [Sodium Chloride co-treated with Furaldehyde] results in increased expression of and affects the localization of PRDX2 protein (PMID 38598786)
- [Sodium Chloride co-treated with pyrogallol 1,3-dimethyl ether] results in increased expression of PRDX3 protein (PMID 38598786)
- [Sodium Chloride co-treated with Furaldehyde] results in increased expression of and affects the localization of PRDX5 protein (PMID 38598786)
- [Sodium Chloride co-treated with pyrogallol 1,3-dimethyl ether] results in decreased expression of and affects the localization of PRDX5 protein (PMID 38598786)
- [Sodium Chloride co-treated with Furaldehyde] results in increased expression of and affects the localization of PRDX6 protein (PMID 38598786)
- [Sodium Chloride co-treated with Furaldehyde] results in decreased expression of PREP protein (PMID 38598786)
- [Sodium Chloride co-treated with Furaldehyde] results in increased expression of and affects the localization of PREP protein (PMID 38598786)
- [Sodium Chloride co-treated with pyrogallol 1,3-dimethyl ether] results in decreased expression of and affects the localization of PREP protein (PMID 38598786)
- [Sodium Chloride co-treated with Furaldehyde] results in decreased expression of PRKAR2A protein (PMID 38598786)
- [Sodium Chloride co-treated with Furaldehyde] results in decreased expression of and affects the localization of PRKCD protein (PMID 38598786)
- [Sodium Chloride co-treated with pyrogallol 1,3-dimethyl ether] results in increased expression of and affects the localization of PRKCD protein (PMID 38598786)
- [Sodium Chloride co-treated with Furaldehyde] results in decreased expression of and affects the localization of PRKCSH protein (PMID 38598786)
- [Sodium Chloride co-treated with Furaldehyde] results in increased expression of PRKCSH protein (PMID 38598786)
- [Sodium Chloride co-treated with pyrogallol 1,3-dimethyl ether] results in decreased expression of PRKCSH protein (PMID 38598786)
- [Sodium Chloride co-treated with pyrogallol 1,3-dimethyl ether] results in increased expression of and affects the localization of PRKCSH protein (PMID 38598786)
- [Sodium Chloride co-treated with Furaldehyde] results in decreased expression of PRKDC protein (PMID 38598786)
- [Sodium Chloride co-treated with Furaldehyde] results in increased expression of and affects the localization of PRKDC protein (PMID 38598786)
- [Sodium Chloride co-treated with pyrogallol 1,3-dimethyl ether] results in decreased expression of and affects the localization of PRKDC protein (PMID 38598786)
- [Sodium Chloride co-treated with Furaldehyde] results in increased expression of and affects the localization of PRMT5 protein (PMID 38598786)
- [Sodium Chloride co-treated with Furaldehyde] results in decreased expression of and affects the localization of PROM2 protein (PMID 38598786)
- [Sodium Chloride co-treated with pyrogallol 1,3-dimethyl ether] results in increased expression of and affects the localization of PROM2 protein (PMID 38598786)
- [Sodium Chloride co-treated with pyrogallol 1,3-dimethyl ether] results in increased expression of and affects the localization of PRRC2A protein (PMID 38598786)
- [Sodium Chloride co-treated with Furaldehyde] results in decreased expression of and affects the localization of PRRC2C protein (PMID 38598786)
- [Sodium Chloride co-treated with pyrogallol 1,3-dimethyl ether] results in increased expression of and affects the localization of PRRC2C protein (PMID 38598786)
- [Sodium Chloride co-treated with Furaldehyde] results in decreased expression of and affects the localization of PRXL2A protein (PMID 38598786)
- [Sodium Chloride co-treated with Furaldehyde] results in decreased expression of PRXL2A protein (PMID 38598786)
- [Sodium Chloride co-treated with pyrogallol 1,3-dimethyl ether] results in increased expression of and affects the localization of PRXL2A protein (PMID 38598786)
- [Sodium Chloride co-treated with Furaldehyde] results in increased expression of and affects the localization of PSAT1 protein (PMID 38598786)
- [Sodium Chloride co-treated with Furaldehyde] results in increased expression of PSAT1 protein (PMID 38598786)
- [Sodium Chloride co-treated with pyrogallol 1,3-dimethyl ether] results in decreased expression of PSAT1 protein (PMID 38598786)
- [Sodium Chloride co-treated with Furaldehyde] results in increased expression of and affects the localization of PSMA1 protein (PMID 38598786)
- [Sodium Chloride co-treated with Furaldehyde] results in increased expression of PSMA1 protein (PMID 38598786)
- [Sodium Chloride co-treated with pyrogallol 1,3-dimethyl ether] results in decreased expression of PSMA1 protein (PMID 38598786)
- [Sodium Chloride co-treated with Furaldehyde] results in increased expression of PSMA2 protein (PMID 38598786)
- [Sodium Chloride co-treated with pyrogallol 1,3-dimethyl ether] results in decreased expression of PSMA2 protein (PMID 38598786)
- [Sodium Chloride co-treated with Furaldehyde] results in increased expression of PSMA3 protein (PMID 38598786)
- [Sodium Chloride co-treated with pyrogallol 1,3-dimethyl ether] results in decreased expression of PSMA3 protein (PMID 38598786)
- [Sodium Chloride co-treated with Furaldehyde] results in decreased expression of and affects the localization of PSMA5 protein (PMID 38598786)
- [Sodium Chloride co-treated with pyrogallol 1,3-dimethyl ether] results in increased expression of and affects the localization of PSMA5 protein (PMID 38598786)
- [Sodium Chloride co-treated with Furaldehyde] results in increased expression of and affects the localization of PSMA6 protein (PMID 38598786)
- [Sodium Chloride co-treated with Furaldehyde] results in increased expression of PSMA6 protein (PMID 38598786)
- [Sodium Chloride co-treated with pyrogallol 1,3-dimethyl ether] results in decreased expression of PSMA6 protein (PMID 38598786)
- [Sodium Chloride co-treated with Furaldehyde] results in increased expression of PSMB1 protein (PMID 38598786)
- [Sodium Chloride co-treated with pyrogallol 1,3-dimethyl ether] results in decreased expression of PSMB1 protein (PMID 38598786)
- [Sodium Chloride co-treated with Furaldehyde] results in increased expression of PSMB4 protein (PMID 38598786)
- [Sodium Chloride co-treated with pyrogallol 1,3-dimethyl ether] results in decreased expression of PSMB4 protein (PMID 38598786)
- [Sodium Chloride co-treated with Furaldehyde] results in increased expression of and affects the localization of PSMB5 protein (PMID 38598786)
- [Sodium Chloride co-treated with Furaldehyde] results in increased expression of PSMB5 protein (PMID 38598786)
- [Sodium Chloride co-treated with pyrogallol 1,3-dimethyl ether] results in decreased expression of PSMB5 protein (PMID 38598786)
- [Sodium Chloride co-treated with Furaldehyde] results in increased expression of and affects the localization of PSMB6 protein (PMID 38598786)
- [Sodium Chloride co-treated with Furaldehyde] results in increased expression of PSMB6 protein (PMID 38598786)
- [Sodium Chloride co-treated with Furaldehyde] results in increased expression of and affects the localization of PSMB7 protein (PMID 38598786)
- [Sodium Chloride co-treated with Furaldehyde] results in increased expression of PSMB7 protein (PMID 38598786)
- [Sodium Chloride co-treated with pyrogallol 1,3-dimethyl ether] results in decreased expression of PSMB7 protein (PMID 38598786)
- [Sodium Chloride co-treated with Furaldehyde] results in increased expression of and affects the localization of PSMC1 protein (PMID 38598786)
- [Sodium Chloride co-treated with Furaldehyde] results in decreased expression of PSMC2 protein (PMID 38598786)
- [Sodium Chloride co-treated with Furaldehyde] results in increased expression of and affects the localization of PSMC2 protein (PMID 38598786)
- [Sodium Chloride co-treated with pyrogallol 1,3-dimethyl ether] results in decreased expression of and affects the localization of PSMC2 protein (PMID 38598786)
- [Sodium Chloride co-treated with pyrogallol 1,3-dimethyl ether] results in increased expression of and affects the localization of PSMC4 protein (PMID 38598786)
- [Sodium Chloride co-treated with Furaldehyde] results in decreased expression of PSMD1 protein (PMID 38598786)
- [Sodium Chloride co-treated with Furaldehyde] results in increased expression of and affects the localization of PSMD1 protein (PMID 38598786)
- [Sodium Chloride co-treated with Furaldehyde] results in increased expression of and affects the localization of PSMD12 protein (PMID 38598786)
- [Sodium Chloride co-treated with pyrogallol 1,3-dimethyl ether] results in decreased expression of and affects the localization of PSMD12 protein (PMID 38598786)
- [Sodium Chloride co-treated with Furaldehyde] results in increased expression of and affects the localization of PSMD13 protein (PMID 38598786)
- [Sodium Chloride co-treated with Furaldehyde] results in increased expression of and affects the localization of PSMD14 protein (PMID 38598786)
- [Sodium Chloride co-treated with pyrogallol 1,3-dimethyl ether] results in increased expression of and affects the localization of PSMD14 protein (PMID 38598786)
- [Sodium Chloride co-treated with Furaldehyde] results in increased expression of and affects the localization of PSMD2 protein (PMID 38598786)
- [Sodium Chloride co-treated with pyrogallol 1,3-dimethyl ether] results in decreased expression of and affects the localization of PSMD2 protein (PMID 38598786)
- [Sodium Chloride co-treated with Furaldehyde] results in increased expression of and affects the localization of PSMD3 protein (PMID 38598786)
- [Sodium Chloride co-treated with pyrogallol 1,3-dimethyl ether] results in increased expression of and affects the localization of PSMD3 protein (PMID 38598786)
- [Sodium Chloride co-treated with Furaldehyde] results in increased expression of and affects the localization of PSMD6 protein (PMID 38598786)
- [Sodium Chloride co-treated with pyrogallol 1,3-dimethyl ether] results in increased expression of and affects the localization of PSMD6 protein (PMID 38598786)
- [Sodium Chloride co-treated with Furaldehyde] results in decreased expression of PSMD7 protein (PMID 38598786)
- [Sodium Chloride co-treated with Furaldehyde] results in decreased expression of and affects the localization of PSME1 protein (PMID 38598786)
- [Sodium Chloride co-treated with Furaldehyde] results in increased expression of PSME1 protein (PMID 38598786)
- [Sodium Chloride co-treated with pyrogallol 1,3-dimethyl ether] results in decreased expression of PSME1 protein (PMID 38598786)
- [Sodium Chloride co-treated with Furaldehyde] results in increased expression of PSME2 protein (PMID 38598786)
- [Sodium Chloride co-treated with pyrogallol 1,3-dimethyl ether] results in decreased expression of PSME2 protein (PMID 38598786)
- [Sodium Chloride co-treated with pyrogallol 1,3-dimethyl ether] results in increased expression of and affects the localization of PSME2 protein (PMID 38598786)
- [Sodium Chloride co-treated with Furaldehyde] results in increased expression of PTBP1 protein (PMID 38598786)
- [Sodium Chloride co-treated with pyrogallol 1,3-dimethyl ether] results in decreased expression of PTBP1 protein (PMID 38598786)
- [Sodium Chloride co-treated with pyrogallol 1,3-dimethyl ether] results in increased expression of and affects the localization of PTBP1 protein (PMID 38598786)
- [Sodium Chloride co-treated with Furaldehyde] results in increased expression of and affects the localization of PTGES3 protein (PMID 38598786)
- [Sodium Chloride co-treated with pyrogallol 1,3-dimethyl ether] results in decreased expression of and affects the localization of PTGES3 protein (PMID 38598786)
- [Sodium Chloride co-treated with Furaldehyde] results in decreased expression of and affects the localization of PTGFRN protein (PMID 38598786)
- [Sodium Chloride co-treated with Furaldehyde] results in increased expression of PTGFRN protein (PMID 38598786)
- [Sodium Chloride co-treated with pyrogallol 1,3-dimethyl ether] results in decreased expression of PTGFRN protein (PMID 38598786)
- [Sodium Chloride co-treated with pyrogallol 1,3-dimethyl ether] results in increased expression of and affects the localization of PTGFRN protein (PMID 38598786)
- [Sodium Chloride co-treated with Furaldehyde] results in decreased expression of and affects the localization of PTK2 protein (PMID 38598786)
- [Sodium Chloride co-treated with pyrogallol 1,3-dimethyl ether] results in increased expression of and affects the localization of PTK2 protein (PMID 38598786)
- [Sodium Chloride co-treated with Furaldehyde] results in increased expression of PTMA protein (PMID 38598786)
- [Sodium Chloride co-treated with pyrogallol 1,3-dimethyl ether] results in decreased expression of PTMA protein (PMID 38598786)
- [Sodium Chloride co-treated with Furaldehyde] results in decreased expression of and affects the localization of PTPN1 protein (PMID 38598786)
- [Sodium Chloride co-treated with pyrogallol 1,3-dimethyl ether] results in increased expression of and affects the localization of PTPN1 protein (PMID 38598786)
- [Sodium Chloride co-treated with Furaldehyde] results in decreased expression of and affects the localization of PTPN11 protein (PMID 38598786)
- [Sodium Chloride co-treated with Furaldehyde] results in decreased expression of and affects the localization of PXN protein (PMID 38598786)
- [Sodium Chloride co-treated with pyrogallol 1,3-dimethyl ether] results in increased expression of and affects the localization of PXN protein (PMID 38598786)
- puerarin inhibits the reaction [Sodium Chloride results in increased expression of PYCARD protein] (PMID 37865300)
- SIRT1 protein promotes the reaction [puerarin inhibits the reaction [Sodium Chloride results in increased expression of PYCARD protein]] (PMID 37865300)
- [Sodium Chloride co-treated with Furaldehyde] results in increased expression of and affects the localization of PYCARD protein (PMID 38598786)
- [Sodium Chloride co-treated with Furaldehyde] results in increased expression of PYCARD protein (PMID 38598786)
- [Sodium Chloride co-treated with pyrogallol 1,3-dimethyl ether] results in decreased expression of PYCARD protein (PMID 38598786)
- [Sodium Chloride co-treated with Furaldehyde] results in decreased expression of PYGB protein (PMID 38598786)
- [Sodium Chloride co-treated with Furaldehyde] results in increased expression of and affects the localization of PYGB protein (PMID 38598786)
- [Sodium Chloride co-treated with pyrogallol 1,3-dimethyl ether] results in decreased expression of and affects the localization of PYGB protein (PMID 38598786)
- [Sodium Chloride co-treated with Furaldehyde] results in increased expression of and affects the localization of PYGL protein (PMID 38598786)
- [Sodium Chloride co-treated with pyrogallol 1,3-dimethyl ether] results in decreased expression of PYGL protein (PMID 38598786)
- [Sodium Chloride co-treated with pyrogallol 1,3-dimethyl ether] results in increased expression of and affects the localization of PYGL protein (PMID 38598786)
- [Sodium Chloride co-treated with Furaldehyde] results in decreased expression of and affects the localization of PYM1 protein (PMID 38598786)
- [Sodium Chloride co-treated with pyrogallol 1,3-dimethyl ether] results in decreased expression of PYM1 protein (PMID 38598786)
- [Sodium Chloride co-treated with pyrogallol 1,3-dimethyl ether] results in increased expression of and affects the localization of PYM1 protein (PMID 38598786)
- [Sodium Chloride co-treated with Furaldehyde] results in increased expression of and affects the localization of QARS1 protein (PMID 38598786)
- [Sodium Chloride co-treated with Furaldehyde] results in decreased expression of and affects the localization of RAB11A protein (PMID 38598786)
- [Sodium Chloride co-treated with pyrogallol 1,3-dimethyl ether] results in increased expression of and affects the localization of RAB11A protein (PMID 38598786)
- [Sodium Chloride co-treated with Furaldehyde] results in decreased expression of and affects the localization of RAB1A protein (PMID 38598786)
